SynGO synapse annotation of Bsn
GO-CAM causal activity model. Organism: Rattus norvegicus.
Rationale: EM localization after peroxidase reaction at the active zone of A) mossy fibre terminals in the CA3, B) active zone of the shaft synapse in CA3, C) immunoreactivity in shaft synapse of the molecular layer of CA3, D,E) ultrastructural localization of Bassoon in isolated nerve terminals by immunogold EM.. Experimental description: Electron micrographs of ultrathin sections of rat brain (A-C) and agarose-embedded synaptosomal preparations (D-F) are shown. p. 506

Annotated activities:
1. activity of Bsn [electron microscopy, immunodetection assay: PMID 9679147]
   occurs in: presynaptic active zone cytoplasmic component (part of glutamatergic synapse (part of hippocampal formation)) [PMID 9679147]
2. activity of Bsn [electron microscopy, immunodetection assay: PMID 9679147]
   occurs in: presynaptic active zone cytoplasmic component (part of hippocampal mossy fiber to CA3 synapse) [PMID 9679147]

Gene products: Bsn